EC 4.6.1.22: Bacillus subtilis ribonuclease (BRENDA) (part 1 of 2)

Protein:
- Bacillus subtilis, Bacillus subtilis B-916 [Nishimura 1960, Yamasaki 1969, Yamasaki 1967, Yamasaki 1970, Niranjanakumari 2007, Britton 2007, Liu 2007, Yao 2009, Chang 2010, Laalami 2013, Condon 2010, Dorleans 2011]
- derivative of W168; Bacillus subtilis [Mathy 2010]
- gene rnjA encoding RNase J1, anf gene rnjB encoding RNase J2; Bacillus subtilis, Bacillus subtilis SSB1002 [Jamalli 2014]
- gene rny encoding RNase Y under control of the inducible Pspac promoter; Bacillus subtilis, Bacillus subtilis SSB447 [Bruscella 2011]
- gene ymdA encoding RNase Y; Bacillus subtilis [Yao 2010]
- similar enzyme; Proteus mirabilis [Center 1968]
- rnj (Q72JJ7); Thermus thermophilus [Dorleans 2011]
- rnj1 (Q8K5W8), rnj2 (Q8K7S6) (rnj1 (Q8K5W8): RNase J1; serotype M3, i.e. group A streptococcus or GAS, gene rnjA encodes RNase J1; rnj2 (Q8K7S6): RNase J2; serotype M3, i.e. group A streptococcus or GAS, gene rnjB encodes RNase J2); Streptococcus pyogenes [Bugrysheva 2010]

Reaction and mechanism:
- RNA = a 5'-hydroxy-ribonucleotide + n nucleoside-2',3'-cyclophosphates (combined activity with the cyclic phosphodiesterase to degrade RNA); Proteus mirabilis [Center 1968]
- RNA = a 5'-hydroxy-ribonucleotide + n nucleoside-2',3'-cyclophosphates (no convertion to 3'-mononucleotides); Proteus mirabilis [Center 1968]

Natural substrates and products:
- RNase J is a bifunctional 5'-3' exo/endoribonuclease; Bacillus subtilis [Dorleans 2011]
- RNase J is a bifunctional 5'-3' exo/endoribonuclease, structure of enzyme bound to a 4-nucleotide RNA showing an RNA-binding channel. A second, negatively charged tunnel leads from the active site, and is ideally located to evacuate the cleaved nucleotide in 5'-3' exonucleolytic mode; Thermus thermophilus [Dorleans 2011]
- enzyme RNase J1 possesses 5'-to-3' exoribonuclease activity, while enzymes RNase J1 and RNase J2 form a complex that also has endonuclease activity, model for the degradation of the trp leader mRNA bound to TRAP. RNase J1 is the endonuclease cleaving scRNA that is 4 nts shorter on the 3' end; Bacillus subtilis [Condon 2010]
- ribonucleases J1 and J2 have both endoribonucleolytic and 5'-to-3' exoribonucleolytic activities. Both act on class I and class II mRNAs, overview; Streptococcus pyogenes [Bugrysheva 2010]
- the enzyme degrades of a large number of mRNAs as well as non coding RNAs; Bacillus subtilis [Laalami 2013]
- RNA + H2O -> 2',3'-cyclic nucleotides; Bacillus subtilis [Yamasaki 1969, Yamasaki 1967, Yamasaki 1970]
- RNA + H2O -> 2',3'-cyclic nucleotides (product: no nucleosides detected); Bacillus subtilis, Proteus mirabilis [Nishimura 1960, Center 1968]
- rpsO mRNA + H2O -> ? (aspects of mRNA decay initiation in Bacillus subtilis. Endonuclease cleavage in the body of the message, rather than degradation from the native 3' end, is the rate-determining step for mRNA decay); Bacillus subtilis [Yao 2010]

Substrates and products:
- active on hasA and gyrA class I mRNAs and sagA and sda class II mRNAs; Streptococcus pyogenes [Bugrysheva 2010]
- single-turnover kinetic assays are performed using 32P-labeled pre-tRNAAsp, containing a 14-nucleotide leader sequence, as a substrate; Bacillus subtilis [Niranjanakumari 2007]
- the 5'-to-3' exoribonuclease activity of the enzyme is active on 5'-monophosphorylated or 5'-hydroxylated RNA requiring a single-stranded 5'-end, but is essentially completely inhibited by the triphosphorylated 5' ends of primary transcripts. The endonuclease activity is independent of the 5' phosphorylation status of the 5' end. The RNase J1/J2 complex has different endonucleolytic cleavage site preferences to the individual enzymes in vitro. RNase J2 has very poor 5'-to-3' exoribonuclease activity compared to RNase J1; Bacillus subtilis [Condon 2010]
- the enzyme RNase J1 shows processive behavior on long RNAs, and behaves distributively for substrates less than 5 nucleotides in length, RNA substrate binding structure and mechansim of the enzyme, overview; Bacillus subtilis, Thermus thermophilus [Dorleans 2011]
- the enzyme shows cleavage specificity and a preference for 5' monophosphorylated substrates; Bacillus subtilis [Laalami 2013]
- 20 nt RNA + H2O -> ? (32pUGGUGGUGGAUCCCGGGAUC, exoribonuclease activity); Bacillus subtilis [Mathy 2010]
- 30 nt RNA + H2O -> ? (RT-FeDEx assay of RNase J1, J2 and the RNase J1/J2 complex, 30 nt RNA labelled with a carboxyfluorescein group at its 3'-end and hybridized to a 17 nt DNA bearing a 5'-quenching group carboxymethylrhodamine, exoribonuclease activity); Bacillus subtilis [Mathy 2010]
- 30 nt RNA -> ?; Bacillus subtilis [Mathy 2010]
- 350 nt RNA + H2O -> ? (5'-triphosphate-labelled 350 nt fragment corresponding to the Bacillus subtilis thrS leader mRNA and 46 nts of coding sequence, and a 570 nt fragment corresponding to the hbs P3 transcript, endonucleolytic activity); Bacillus subtilis [Mathy 2010]
- DELTAermC mRNA + H2O -> ? (DELTAermC mRNA decay is RNase J1 dependent. Decay-initiating endonuclease cleavage can occur at several sites near the 3' end. Preferred RNase J1 target sites are located in the downstream half of DELTAermC mRNA, located upstream of eSL1 (ermC stem-loop 1), between eSL1 and eSL2, and between eSL2 and the 3' transcription terminator. The putative endonuclease cleavages in the body of the message are not dependent on ribosome flow. Even in the absence of these sites, stability is further increased in a strain with reduced RNase J1, suggesting alternate pathways for decay that can include exonucleolytic decay from the 5' end); Bacillus subtilis [Yao 2009]
- pre-tRNAAsp + H2O -> ?; Bacillus subtilis [Niranjanakumari 2007]
- RNA + H2O -> 2',3'-cyclic nucleotides (e.g. yeast RNA); Bacillus subtilis, Proteus mirabilis [Nishimura 1960, Yamasaki 1969, Yamasaki 1967, Center 1968, Yamasaki 1970]
- RNA + H2O -> 2',3'-cyclic nucleotides (various synthetic polynucleotides); Proteus mirabilis [Center 1968]
- rpsO mRNA + H2O -> ? (a small monocistronic mRNA, decay of rpsO mRNA in a panel of 3'-to-5' exoribonuclease mutants, overview. Endonuclease cleavage in the body of the message, rather than degradation from the native 3' end, is the rate-determining step for mRNA decay); Bacillus subtilis [Yao 2010]

Metals and ions:
- Ca2+ (slight); Bacillus subtilis [Yamasaki 1970]
- Co2+ (slight); Bacillus subtilis [Yamasaki 1970]
- Cu2+; Bacillus subtilis [Yamasaki 1970]
- Hg2+; Bacillus subtilis [Yamasaki 1970]
- Ni2+ (slight); Bacillus subtilis [Yamasaki 1970]
- Zn2+ (binding structure in the beta-lactamase domain of the enzyme, overview); Thermus thermophilus [Dorleans 2011]
- Zn2+ (catalytic metal ion); Bacillus subtilis [Condon 2010]
- Zn2+ (slight); Bacillus subtilis [Yamasaki 1970]

Inhibitors (-):
- the 5'-to-3' exoribonuclease activity of the enzyme is active on 5'-monophosphorylated or 5'-hydroxylated RNA, but is essentially completely inhibited by the triphosphorylated 5' ends of primary transcripts; Bacillus subtilis [Condon 2010]
- ADP; Bacillus subtilis [Yamasaki 1969]
- ADP (competitive inhibitor); Bacillus subtilis [Yamasaki 1967]
- ADP (inhibition influenced by pH, enhanced inhibition at pH 7.5; less effective than ATP but more potent in the crude ribonuclease preparation); Bacillus subtilis [Yamasaki 1970]
- ATP (95% at 0.1 mM); Bacillus subtilis [Yamasaki 1969]
- ATP (competitive inhibitor); Bacillus subtilis [Yamasaki 1967]
- ATP (inhibition influenced by pH, enhanced inhibition at pH 7.5); Bacillus subtilis [Yamasaki 1970]
- calf thymus native DNA (slight); Bacillus subtilis [Yamasaki 1970]
- dATP; Bacillus subtilis [Yamasaki 1969]
- dATP (competitive inhibitor); Bacillus subtilis [Yamasaki 1967]
- dATP (inhibition influenced by pH, enhanced inhibition at pH 7.5); Bacillus subtilis [Yamasaki 1970]
- diazo-1H-tetrazol; Bacillus subtilis [Yamasaki 1970]
- EDTA (only intracellular RNase); Bacillus subtilis [Nishimura 1960]
- GDP (less effective than ATP, competitive inhibitor, inhibition influenced by pH, enhanced inhibition at pH 7.0); Bacillus subtilis [Yamasaki 1970]
- GTP (less effective than ATP, competitive inhibitor, inhibition influenced by pH, enhanced inhibition at pH 7.0); Bacillus subtilis [Yamasaki 1970]
- UDP (slight at pH 7.0); Bacillus subtilis [Yamasaki 1970]

KM:
- 0.00022 mM for 30 nt RNA (RNase J1/J2 complex); Bacillus subtilis [Mathy 2010]
- 0.00047 mM for 30 nt RNA (RNase J1); Bacillus subtilis [Mathy 2010]
- 0.00596 mM for 30 nt RNA (RNase J2); Bacillus subtilis [Mathy 2010]

kcat:
- 0.005 s-1 for 30 nt RNA (RNase J2); Bacillus subtilis [Mathy 2010]
- 0.024 s-1 for pre-tRNAAsp (R60C mutant, single turnover cleavage rate constant kobs, protein contains an AOP modification at the cysteine residue); Bacillus subtilis [Niranjanakumari 2007]
- 0.1 s-1 for pre-tRNAAsp (R65C mutant, single turnover cleavage rate constant kobs, protein contains an AOP modification at the cysteine residue); Bacillus subtilis [Niranjanakumari 2007]
- 0.11 s-1 for pre-tRNAAsp (R7C mutant, single turnover cleavage rate constant kobs, protein contains an AOP modification at the cysteine residue); Bacillus subtilis [Niranjanakumari 2007]
- 0.13 s-1 for 30 nt RNA (RNase J1/J2 complex); Bacillus subtilis [Mathy 2010]
- 0.15 s-1 for pre-tRNAAsp (D15C mutant, single turnover cleavage rate constant kobs, protein contains an AOP modification at the cysteine residue); Bacillus subtilis [Niranjanakumari 2007]
- 0.2 s-1 for pre-tRNAAsp (N61C mutant, single turnover cleavage rate constant kobs, protein contains an AOP modification at the cysteine residue); Bacillus subtilis [Niranjanakumari 2007]
- 0.22 s-1 for pre-tRNAAsp (R68C mutant, single turnover cleavage rate constant kobs, protein contains an AOP modification at the cysteine residue); Bacillus subtilis [Niranjanakumari 2007]
- 0.23 s-1 for pre-tRNAAsp (K64C mutant, single turnover cleavage rate constant kobs, protein contains an AOP modification at the cysteine residue); Bacillus subtilis [Niranjanakumari 2007]
- 0.23 s-1 for pre-tRNAAsp (wild-type, single turnover cleavage rate constant kobs); Bacillus subtilis [Niranjanakumari 2007]
- 0.24 s-1 for pre-tRNAAsp (H3C mutant, single turnover cleavage rate constant kobs); Bacillus subtilis [Niranjanakumari 2007]
- 0.26 s-1 for pre-tRNAAsp (D42C mutant, single turnover cleavage rate constant kobs); Bacillus subtilis [Niranjanakumari 2007]
- 0.26 s-1 for pre-tRNAAsp (R62C mutant, single turnover cleavage rate constant kobs); Bacillus subtilis [Niranjanakumari 2007]
- 0.27 s-1 for pre-tRNAAsp (E40C mutant, single turnover cleavage rate constant kobs); Bacillus subtilis [Niranjanakumari 2007]
- 0.27 s-1 for pre-tRNAAsp (R45C mutant, single turnover cleavage rate constant kobs); Bacillus subtilis [Niranjanakumari 2007]
- 0.27 s-1 for pre-tRNAAsp (R45C mutant, single turnover cleavage rate constant kobs, protein contains an AOP modification at the cysteine residue); Bacillus subtilis [Niranjanakumari 2007]
- 0.27 s-1 for pre-tRNAAsp (R60C mutant, single turnover cleavage rate constant kobs); Bacillus subtilis [Niranjanakumari 2007]
- 0.27 s-1 for pre-tRNAAsp (R7C mutant, single turnover cleavage rate constant kobs); Bacillus subtilis [Niranjanakumari 2007]
- 0.28 s-1 for pre-tRNAAsp (D15C mutant, single turnover cleavage rate constant kobs); Bacillus subtilis [Niranjanakumari 2007]
- 0.28 s-1 for pre-tRNAAsp (R65C mutant, single turnover cleavage rate constant kobs); Bacillus subtilis [Niranjanakumari 2007]
- 0.28 s-1 for pre-tRNAAsp (V46C mutant, single turnover cleavage rate constant kobs); Bacillus subtilis [Niranjanakumari 2007]
- 0.29 s-1 for pre-tRNAAsp (K64C mutant, single turnover cleavage rate constant kobs); Bacillus subtilis [Niranjanakumari 2007]
- 0.3 s-1 for pre-tRNAAsp (E40C mutant, single turnover cleavage rate constant kobs, protein contains an AOP modification at the cysteine residue); Bacillus subtilis [Niranjanakumari 2007]
- 0.3 s-1 for pre-tRNAAsp (H3C mutant, single turnover cleavage rate constant kobs, protein contains an AOP modification at the cysteine residue); Bacillus subtilis [Niranjanakumari 2007]
- 0.3 s-1 for pre-tRNAAsp (N61C mutant, single turnover cleavage rate constant kobs); Bacillus subtilis [Niranjanakumari 2007]
- 0.31 s-1 for pre-tRNAAsp (Q38C mutant, single turnover cleavage rate constant kobs, protein contains an AOP modification at the cysteine residue); Bacillus subtilis [Niranjanakumari 2007]
- 0.32 s-1 for pre-tRNAAsp (V46C mutant, single turnover cleavage rate constant kobs, protein contains an AOP modification at the cysteine residue); Bacillus subtilis [Niranjanakumari 2007]
- 0.33 s-1 for pre-tRNAAsp (Q38C mutant, single turnover cleavage rate constant kobs); Bacillus subtilis [Niranjanakumari 2007]
- 0.34 s-1 for pre-tRNAAsp (R62C mutant, single turnover cleavage rate constant kobs, protein contains an AOP modification at the cysteine residue); Bacillus subtilis [Niranjanakumari 2007]
- 0.37 s-1 for pre-tRNAAsp (D42C mutant, single turnover cleavage rate constant kobs, protein contains an AOP modification at the cysteine residue); Bacillus subtilis [Niranjanakumari 2007]
- 0.37 s-1 for pre-tRNAAsp (R68C mutant, single turnover cleavage rate constant kobs); Bacillus subtilis [Niranjanakumari 2007]
- 0.58 s-1 for 30 nt RNA (RNase J1); Bacillus subtilis [Mathy 2010]

Function:
- modeling of the enzyme reaction involving the binding of the RNA to the surface of the beta-CASP domain to explain the enzyme's processive action, enzyme residues involved in RNA recognition, RNA-binding channel and proposed nucleotide Exit tunnel of RNase J, modeling, overview; Thermus thermophilus [Dorleans 2011]
- modeling of the enzyme reaction involving the binding of the RNA to the surface of the beta-CASP domain to explain the enzyme's processive action, enzyme residues involved in RNA recognition, overview. RNA-binding channel and proposed nucleotide exit tunnel of RNase J, model of Bacillus subtilis RNase J1/J2 heterodimer bound to RNA, overview; Bacillus subtilis [Dorleans 2011]
- the enzyme is conformationally heterogeneous and folds with multiphasic kinetics, indicating the presence of an equilibrium and kinetic intermediate in its folding mechanism, NMR spectroscopy analysis, overview. RNase P protein is the protein subunit in the RNase P ribonucleoholoenzyme, it is an intrinsically disordered protein. Without the binding partners, P protein is predominantly unfolded but can be induced to fold in the presence of different small anions, e.g. sulfate. The N-terminal and C-terminal helical regions are mostly unfolded in the intermediate. The protonation of His22 may play a major role in the energetics of the equilibria between the unfolded, intermediate, and folded state ensembles of P protein, possible role for the intermediate in the enzyme holoenzyme assembly process. HSQC spectrum of folded P protein and unfolded P protein, overview; Bacillus subtilis [Chang 2010]
- evolution (RNase J is a key member of the beta-CASP family of metallo-beta-lactamases); Bacillus subtilis, Thermus thermophilus [Dorleans 2011]
- evolution (the enzyme belongs to the beta-CASP subfamily of metallo-beta-lactamases); Streptococcus pyogenes [Bugrysheva 2010]
- malfunction (DELTAermC mRNA shows increased stability in a RNase J1 mutant strain, that contains reduced level of RNase J1. Insertion of a strong stem-loop structure at +65 results in increased stability. Weakening this stem-loop structure results in reversion to wild-type stability. RNA fragments containing the 3' end are detected in a strain with reduced RNase J1 expression, but are undetectable in the wild-type. The 5' ends of these fragments map to the upstream side of predicted stem-loop structures, consistent with an impediment to RNase J1 5' exonuclease processivity. RNase J1 is involved even in decay of the RNA encoded by a 129-nt deletion construct, perhaps by a 59-to-39 exonucleolytic pathway or by cleavage at sites in the upstream half of the RNA. Deletion of the three target sites results in increased mRNA half-life (ca. 15 min)); Bacillus subtilis [Yao 2009]
- malfunction (conditional mutants for both RNases J1 and J2 require induction for growth); Streptococcus pyogenes [Bugrysheva 2010]
- malfunction (depletion of RNase J1 in a strain also lacking RNase J2 leads to a modest increase in global mRNA stability. transcriptome analysis shows a relatively minor effect of depleting cells for RNase J1 alone or inactivating RNase J2. The double mutant has altered levels for over 600 transcripts with about equal numbers of transcripts showing increased and decreased levels, significant increase in half-life for four specific transcripts cspC, spoVG, tagDccand yweA. Depletion of RNase J1 leads to an accumulation of 3' fragments of RNA); Bacillus subtilis [Condon 2010]
- malfunction (mRNAs are upregulated following enzyme depletion, transcript profile of total RNA preparations from duplicate cultures of the depletion strain SSB447, overview); Bacillus subtilis [Laalami 2013]
- malfunction (rpsO mRNA half-life is unchanged in a strain that has decreased RNase J1 activity and no RNase J2 activity, but it is 2.3fold higher in a strain with decreased activity of RNase Y); Bacillus subtilis [Yao 2010]
- metabolism (Bacillus subtilis endonucleases Bs-RNase III, RNase M5, RNase P, RNase Z, EndoA, and Mini-III are not involved in rpsO mRNA decay, the upstream products are degraded by polynucleotide phosphorylase (PNPase), and the downstream products were degraded by the 5' exonuclease activity of RNase J1); Bacillus subtilis [Yao 2010]
- physiological function (RNase J1 is essential, while its paralogue RNase J2 is not. RNases J1 and J2 form a complex that is likely to be the predominant form of these enzymes in wild-type cells: RNase J2 co-purifies with His-tagged RNase J1 from Escherichia coli or with Flag-tagged RNase J1 from Bacillus subtilis and RNases J1 and J2 interact in vivo in a yeast two-hybrid assay. While both RNase J1 and the RNase J1/J2 complex have robust 5'-to-3' exoribonuclease activity in vitro, RNase J2 has at least two orders of magnitude weaker exonuclease activity. Association of the two proteins also has an effect on the endoribonucleolytic properties of RNases J1 and J2. While the individual enzymes have similar endonucleolytic cleavage activities and specificities, as a complex they behave synergistically to alter cleavage site preference and to increase cleavage efficiency at specific sites); Bacillus subtilis [Mathy 2010]
- physiological function (RNase Y is a key endoribonuclease affecting global mRNA stability in Bacillus subtilis, in which endonucleolytic cleavage plays a major role in the mRNA metabolism, it plays a key role in initiating the decay of a large number of mRNAs as well as non coding RNAs); Bacillus subtilis [Laalami 2013]
- physiological function (RNase Y is an endoribonuclease affecting global mRNA metabolism, it affects the expression of the Bacillus subtilis infCrpmI-rplT operon, encoding translation initiation factor IF3 and the ribosomal proteins L35 and L20, which is an operon autoregulated by a complex L20-dependent transcription attenuation mechanism. The readthrough transcript of a second promoter P1, upstream of the promoter P2, is stabilized in a strain depleted for RNase Y, while the readthrough transcript of P2 is not. Under these conditions infC biosynthesis is repressed threefold, regulatory model for the control of the Bacillus subtilis infC operon, overview); Bacillus subtilis [Bruscella 2011]
- physiological function (RNase Y mediates the initiation of rpsO mRNA decay, the stability of the specific mRNA is determined by RNase Y); Bacillus subtilis [Yao 2010]
- physiological function (enzyme RNase J has been shown to play an extensive role in mRNA turnover. The bifunctional 5'-3' exo/endoribonuclease RNase J is involved in the maturation and turnover of RNAs in prokaryotes); Bacillus subtilis, Thermus thermophilus [Dorleans 2011]
- physiological function (in Bacillus subtilis, the dual activity 5' exo- and endoribonucleases J1 and J2 are important players in mRNA and stable RNA maturation and degradation. The two nucleases in the cell primarily act as a heterodimer in vivo); Bacillus subtilis [Jamalli 2014]
- physiological function (ribonucleases J1 and J2 participate in degradation and regulatory processing of mRNA. mRNA decay is important in regulation of virulence factors of Streptococcus pyogenes, both of these RNases are essential for growth of the organism. RNases J1 and J2 affect the rate of decay of class I messages and the length of the first phase in decay of class II messages, overview); Streptococcus pyogenes [Bugrysheva 2010]
- physiological function (role of enzymes RNase J1 and RNase J2 in both general and specific mRNA turnover, the enzymes RNase J1 and RNase J2 form a complex with 5'-to-3' exoribonuclease and endonucleolytic activity that plays a key role in the turnover and maturation of many RNAs in Bacillus subtilis. The 5'-to-3 exoribonuclease activity may be the more important of the complex's two modes of action. In addition to interacting with each other, RNase J1 and J2 might be part of a Bacillus subtilis degradosome complex containing two other ribonucleases, RNase Y and PNPase, phosphofructokinase and enolase); Bacillus subtilis [Condon 2010]

Expression:
- up-regulated (biosynthesis of enzyme RNase J1 is autocontrolled within a small range (1.4fold) and also slightly stimulated (1.4fold) in the absence of enzyme RNase J2); Bacillus subtilis [Jamalli 2014]

Localisation:
- intracellular (lysosome); Bacillus subtilis [Nishimura 1960]
- intracellular (not extracellular Rnase); Bacillus subtilis [Nishimura 1960]

Source tissue:
- decay of class I and class II messages are affected differently by RNases J1 and J2 in exponential phase, both RNases increase the decay rate for class I messages which are degraded rapidly in exponential phase, but show a delay phase before decay of class II messages is initiated, overview; Streptococcus pyogenes [Bugrysheva 2010]

Post-translational modification:
- ribonucleoprotein (RNase P protein is the protein subunit in the RNase P holoenzyme and is an intrinsically disordered protein); Bacillus subtilis [Chang 2010]

Variants:
- construction of a deletion mutant od gene rny encoding RNas Y; Bacillus subtilis [Bruscella 2011]
- construction of a tetracycline-inducible mutant for RNase J1 from strain MGAS315, conditional mutant JRS7316, the enzyme-deficient strain shows growth defects, phenotype overview; Streptococcus pyogenes [Bugrysheva 2010]
- construction of a tetracycline-inducible mutant for RNase J2 from strain MGAS315, the enzyme-deficient strain shows growth defects, phenotype overview; Streptococcus pyogenes [Bugrysheva 2010]
- depletion of RNase J1 is achieved by growing the cells without inducer until a decrease in growth rate becomes perceptible; Bacillus subtilis [Jamalli 2014]
- D15C (single-cysteine P protein mutant for cross-linking assay); Bacillus subtilis [Niranjanakumari 2007]
- D42C (single-cysteine P protein mutant for cross-linking assay); Bacillus subtilis [Niranjanakumari 2007]
- E40C (single-cysteine P protein mutant for cross-linking assay); Bacillus subtilis [Niranjanakumari 2007]
- F107W (site-directed mutagenesis, pH titration experiments and comparison to the wild-type enzyme); Bacillus subtilis [Chang 2010]
- H105K (site-directed mutagenesis, pH titration experiments and comparison to the wild-type enzyme); Bacillus subtilis [Chang 2010]
- H22K (site-directed mutagenesis, pH titration experiments and comparison to the wild-type enzyme); Bacillus subtilis [Chang 2010]
- H3C (single-cysteine P protein mutant for cross-linking assay); Bacillus subtilis [Niranjanakumari 2007]
- H3K (site-directed mutagenesis, pH titration experiments and comparison to the wild-type enzyme); Bacillus subtilis [Chang 2010]
- H77A (catalytically inactive mutant); Thermus thermophilus [Dorleans 2011]
- K64C (single-cysteine P protein mutant for cross-linking assay); Bacillus subtilis [Niranjanakumari 2007]
- N61C (single-cysteine P protein mutant for cross-linking assay); Bacillus subtilis [Niranjanakumari 2007]
- Q38C (single-cysteine P protein mutant for cross-linking assay); Bacillus subtilis [Niranjanakumari 2007]
- R45C (single-cysteine P protein mutant for cross-linking assay); Bacillus subtilis [Niranjanakumari 2007]
- R60C (single-cysteine P protein mutant for cross-linking assay); Bacillus subtilis [Niranjanakumari 2007]
- R62C (single-cysteine P protein mutant for cross-linking assay); Bacillus subtilis [Niranjanakumari 2007]
- R65C (single-cysteine P protein mutant for cross-linking assay); Bacillus subtilis [Niranjanakumari 2007]
- R68C (single-cysteine P protein mutant for cross-linking assay); Bacillus subtilis [Niranjanakumari 2007]
- R7C (single-cysteine P protein mutant for cross-linking assay); Bacillus subtilis [Niranjanakumari 2007]
- V46C (single-cysteine P protein mutant for cross-linking assay); Bacillus subtilis [Niranjanakumari 2007]

Subunits:
- heterotetramer (RNase J1 in complex with RNase J2, gel filtration); Bacillus subtilis [Mathy 2010]

Molecular weight:
- 25000 Da (allosteric mechanism); Bacillus subtilis [Yamasaki 1970]
- 25000 Da (gel filtration); Bacillus subtilis [Yamasaki 1970]
- 300000 Da (RNase J1 in complex with RNase J2, gel filtration); Bacillus subtilis [Mathy 2010]
- 41900 Da (determined by SDS-PAGE); Bacillus subtilis [Liu 2007]

pH optimum:
- 5.5-5.7; Bacillus subtilis [Yamasaki 1969]
- 5.8; Bacillus subtilis [Nishimura 1960]
- 6 (ribonuclease activity assay); Bacillus subtilis [Liu 2007]
- 6 (single turnover assay); Bacillus subtilis [Niranjanakumari 2007]
- 6.1 (assay); Proteus mirabilis [Center 1968]
- 8.8 (in vitro processing assay); Bacillus subtilis [Britton 2007]

pH range:
- 5-7.5; Bacillus subtilis [Nishimura 1960]

Temperature optimum:
- 37 °C (in vitro processing assay); Bacillus subtilis [Britton 2007]
- 37 °C (ribonuclease activity assay); Bacillus subtilis [Liu 2007]
- 37 °C (single turnover assay); Bacillus subtilis [Niranjanakumari 2007]

pI:
- 6.2 (RNase J1, calculated from sequence); Bacillus subtilis [Mathy 2010]
- 9 (RNase J2, calculated from sequence); Bacillus subtilis [Mathy 2010]

Thermal stability:
- 100 °C (completely inactivated); Bacillus subtilis [Nishimura 1960]

Crystal structure:
- enzyme with bound 4 nt RNA with sequence CUGG or a 16 nt RNA, using catalytically inactive mutant H77A and a 2'-O-methylated, 3'-fluorescein-labeled RNAs, X-ray diffraction crystal structure determination and analysis at 2.5-3.1 A resolution, molecular replacement; Thermus thermophilus [Dorleans 2011]

Cloning:
- chromosomal DNA from the RNase J1 conditional mutant strain used to transform Bacillus subtilis host BG1 to erythromycin resistance. The RNase J1 conditional strain also contains plasmid pMAP65, which carries extra copies of the lacI gene. Preparation and transformation of Bacillus subtilis competent cell cultures. RNase J1 transcription under control of an IPTG-inducible promoter in the RNase J1 conditional mutant strain; Bacillus subtilis [Yao 2009]
- cloning of rnjB gene, encoding RNase J2, and/or rnjA gene expressing RNase J1 in the pET28a vector together or alone. Overexpression of C-terminal His-tagged RNase J1 and/or C-terminal His-tagged RNase J2 simultaneously or alone in Escherichia coli strain BL21 CodonPlus; Bacillus subtilis [Mathy 2010]
- gene rnjA, DNA and amino acid sequence determination and analysis, sequence comparison to Bacillus subtilis enzyme, phylogenetic analysis; Streptococcus pyogenes [Bugrysheva 2010]
- gene rnjB is transcribed constitutively from a sigma A promoter. Gene rnjA is transcribed as a bicistronic transcript from a single promoter, optimal expression of RNase J1 from gene rnjA requires cotranscription and cotranslation with the upstream ykzG gene, sequence and regulatory elements upstream of the rnjA open reading frame, overview. In the absence of coupled translation, RNase J1 expression is decreased more than 5fold, transcription of the ykzG operon initiates at a sigma A promoter with a noncanonical35 box that is required for optimal transcription. In Bacillus subtilis strain SSB356, the rnjA gene is under the control of the xylose-inducible Pxyl promoter; Bacillus subtilis [Jamalli 2014]
- gene rnjB, DNA and amino acid sequence determination and analysis, sequence comparison to Bacillus subtilis enzyme, phylogenetic analysis; Streptococcus pyogenes [Bugrysheva 2010]
- gene rny, encoding RNase Y under control of the inducible Pspac promoter, DNA and amino acid sequence determination and analysis; Bacillus subtilis [Bruscella 2011]
- into the pET28b vector for expression in Escherichia coli BL21DE3pLysS cells; Bacillus subtilis [Niranjanakumari 2007]
- overexpression of wild-type and mutant protein P proteins in Escherichia coli strain BL21 (DE3) pLysS; Bacillus subtilis [Chang 2010]
- the wild-type ykqC gene is cloned into the pET28 vector for expression in Escherichia coli BL21 CodonPlus cells, the plasmids pMUTIN-4M, pBS-Spc and pSWEET are used for the construction of different Bacillus subtilis strains; Bacillus subtilis [Britton 2007]

References:
[Nishimura 1960] Nishimura, S.; Maruo, B. Intracellular ribonuclease from Bacillus subtilis (1960), Biochim. Biophys. Acta, 40, 355-357.
[Yamasaki 1969] Yamasaki, M.; Arima, K. Intracellular ribonuclease of Bacillus subtilis; specific inhibition by ATP and dATP (1969), Biochem. Biophys. Res. Commun., 37, 430-436.
[Yamasaki 1967] Yamasaki, M.; Arima, K. Regulation of intracellular ribonuclease of Bacillus subtilis by ATP and ADP (1967), Biochim. Biophys. Acta, 139, 202-204.
[Center 1968] Center, M.S.; Behal, F.J. Studies on the ribonuclease activity of Proteus mirabilis (1968), Biochim. Biophys. Acta, 151, 698-699.
[Yamasaki 1970] Yamasaki, M.; Arima, K. ATP-inhibited ribonuclease of Bacillus subtilis. II. Effect of adenosine triphosphate and other compounds (1970), Biochim. Biophys. Acta, 209, 475-483.
[Niranjanakumari 2007] Niranjanakumari, S.; Day-Storms, J.J.; Ahmed, M.; Hsieh, J.; Zahler, N.H.; Venters, R.A.; Fierke, C.A. Probing the architecture of the B. subtilis RNase P holoenzyme active site by cross-linking and affinity cleavage (2007), RNA, 13, 521-535.
[Britton 2007] Britton, R.A.; Wen, T.; Schaefer, L.; Pellegrini, O.; Uicker, W.C.; Mathy, N.; Tobin, C.; Daou, R.; Szyk, J.; Condon, C. Maturation of the 5 end of Bacillus subtilis 16S rRNA by the essential ribonuclease YkqC/RNase J1 (2007), Mol. Microbiol., 63, 127-138.
[Liu 2007] Liu, Y.; Chen, Z.; Ng, T.B.; Zhang, J.; Zhou, M.; Song, F.; Lu, F.; Liu, Y. Bacisubin, an antifungal protein with ribonuclease and hemagglutinating activities from Bacillus subtilis strain B-916 (2007), Peptides, 28, 553-559.
[Mathy 2010] Mathy, N.; Hebert, A.; Mervelet, P.; Benard, L.; Dorleans, A.; Li De La Sierra-Gallay, I.; Noirot, P.; Putzer, H.; Condon, C. Bacillus subtilis ribonucleases J1 and J2 form a complex with altered enzyme behaviour (2010), Mol. Microbiol., 75, 489-498.
[Yao 2009] Yao, S.; Sharp, J.S.; Bechhofer, D.H. Bacillus subtilis RNase J1 endonuclease and 5 exonuclease activities in the turnover of DeltaermC mRNA (2009), RNA, 15, 2331-2339.
[Chang 2010] Chang, Y.C.; Franch, W.R.; Oas, T.G. Probing the folding intermediate of Bacillus subtilis RNase P protein by nuclear magnetic resonance (2010), Biochemistry, 49, 9428-9437.
[Yao 2010] Yao, S.; Bechhofer, D.H. Initiation of decay of Bacillus subtilis rpsO mRNA by endoribonuclease RNase Y (2010), J. Bacteriol., 192, 3279-3286.
[Jamalli 2014] Jamalli, A.; Hebert, A.; Zig, L.; Putzer, H. Control of expression of the RNases J1 and J2 in Bacillus subtilis (2014), J. Bacteriol., 196, 318-324.
[Bugrysheva 2010] Bugrysheva, J.; Scott, J. The ribonucleases J1 and J2 are essential for growth and have independent roles in mRNA decay in Streptococcus pyogenes (2010), Mol. Microbiol., 75, 731-743.
[Bruscella 2011] Bruscella, P.; Shahbabian, K.; Laalami, S.; Putzer, H. RNase Y is responsible for uncoupling the expression of translation factor IF3 from that of the ribosomal proteins L35 and L20 in Bacillus subtilis (2011), Mol. Microbiol., 81, 1526-1541.
[Laalami 2013] Laalami, S.; Bessieres, P.; Rocca, A.; Zig, L.; Nicolas, P.; Putzer, H. Bacillus subtilis RNase Y activity in vivo analysed by tiling microarrays (2013), PLoS ONE, 8, e54062.
[Condon 2010] Condon, C. What is the role of RNase J in mRNA turnover? (2010), RNA Biol., 7, 316-321.
[Dorleans 2011] Dorleans, A.; Li de la Sierra-Gallay, I.; Piton, J.; Zig, L.; Gilet, L.; Putzer, H.; Condon, C. Molecular basis for the recognition and cleavage of RNA by the bifunctional 5'-3' exo/endoribonuclease RNase J (2011), Structure, 19, 1252-1261.